Organism: Mus musculus
Source: miRTarBase
Content: experimentally tested microRNA to target interactions; genes are those of the organism named

Weak evidence from HITS-CLIP聽, PMID 24038734 (1):
Fam120c

microRNA: hsa-miR-8062
